Relations of Homo sapiens LINC00254 in Comparative Toxicogenomics Database, through Pathway Commons

LINC00254 is affected by aflatoxin B1 [PMID 30157460].